# T-box(Val) regulon

Organism: Clostridium nexile DSM 1787
Source: RegPrecise 3
Regulator type: RNA regulatory element
Size: 1 genes in 1 operons
Method: comparative genomics reconstruction; positions are relative to the first gene's start codon

Regulated operons:
- valS. Element: GCAAAAGGTAATGAG... at -195 (score 94.8). Genes: valS (CLONEX_03903): Valyl-tRNA synthetase (EC 6.1.1.9).

Biological process: Amino acid metabolism
Effector: Val-tRNA
Regulator family: RF00230
Regulog: T-box(Val) - Clostridiaceae
